iBWG_1329: Glyoxylate Metabolism
Organism: Escherichia coli BW2952
4 reactions and 4 genes.

reaction | equation | compartment | EC | gene rule | PMID
Glyoxalate carboligase | 2 Glyoxylate + H+ => 2-Hydroxy-3-oxopropanoate + CO2 | cytosol | 4.1.1.47 | BWG_RS02140 | -
Glycerate kinase | ATP + (R)-Glycerate => 3-Phospho-D-glycerate + ADP + H+ | cytosol | 2.7.1.31 | BWG_RS02170 | -
Glycolate dehydrogenase (NAD) | Glyoxylate + H+ + Nicotinamide adenine dinucleotide - reduced => Glycolate + Nicotinamide adenine dinucleotide | cytosol | 1.1.1.79, 1.1.1.26, 1.1.1.29 | BWG_RS17900 or BWG_RS04915 | -
Glycolate dehydrogenase (NADP) | Glyoxylate + H+ + Nicotinamide adenine dinucleotide phosphate - reduced => Glycolate + Nicotinamide adenine dinucleotide phosphate | cytosol | 1.1.1.79 | BWG_RS04915 or BWG_RS17900 | -